MNXR123821: homomethionine N-monooxygenase

Reaction: CO2 (MNXM13) + (E)-6-(methylsulfanyl)hexanal oxime (MNXM3517) + 2 an oxidized flavin (MNXM729100) + 3 H2O (WATER) = 2 a reduced flavin (MNXM728238) + L-trihomomethionine (MNXM730749) + 2 O2 (MNXM735438)
Not balanced or not checked.
EC numbers: 1.14.14.42 (homomethionine N-monooxygenase)

The same reaction in each source database:
- MetaCyc RXNQT-4310: L-trihomomethionine + 2 dioxygen + 2 a reduced [NADPH-hemoprotein reductase] => (E)-6-(methylsulfanyl)hexanal oxime + CO2 + 3 H2O + 2 an oxidized [NADPH-hemoprotein reductase]
